OptFlux repository model PpaMBEL1254: Reactions with no subsystem (part 1 of 3)
Organism: Komagataella pastoris
878 reactions.

1. R00001
   ATP C10H12N5O13P3 => ADP C10H12N5O10P2 + Phosphate  (cytosol)

2. R00005
   Coenzyme A + H2O => 2 H+ + Pantetheine 4'-phosphate + Adenosine 3',5'-bisphosphate  (mitochondrion)

3. R01035
   ATP C10H12N5O13P3 + H+ + Pantetheine 4'-phosphate => Dephospho-CoA + Diphosphate  (mitochondrion)

4. R00415
   ATP C10H12N5O13P3 + Dephospho-CoA => ADP C10H12N5O10P2 + Coenzyme A + H+  (mitochondrion)

5. R00007
   a_6dg + H2O => D-Galactose + glcD  (cytosol)

6. R00622
   ATP C10H12N5O13P3 + glcD => ADP C10H12N5O10P2 + bg6p + H+  (cytosol)

7. R00578
   D-Glucose 6-phosphate <=> bg6p  (cytosol)

8. R00579
   bg6p <=> D-Fructose 6-phosphate  (cytosol)

9. R00597
   D-Fructose 6-phosphate + glnL => D-Glucosamine 6-phosphate + gluL  (cytosol)

10. R00117
   Acetyl-CoA + D-Glucosamine 6-phosphate <=> N-Acetyl-D-glucosamine 6-phosphate + Coenzyme A + H+  (cytosol)

11. R00118
   N-Acetyl-D-glucosamine 6-phosphate <=> N-Acetyl-D-glucosamine 1-phosphate  (cytosol)

12. R01202
   N-Acetyl-D-glucosamine 1-phosphate + H+ + UTP C9H11N2O15P3 <=> Diphosphate + UDP-N-acetyl-D-galactosamine  (cytosol)

13. R00320
   UDP-N-acetyl-D-galactosamine => Chitin monomer C8H13NO5 + H+ + UDP C9H11N2O12P2  (cytosol)

14. R00319
   Chitin monomer C8H13NO5 + H2O => Acetate + Chitosan C6H11NO4 + H+  (cytosol)

15. R00142
   Acetate + ATP C10H12N5O13P3 + Coenzyme A => Acetyl-CoA + AMP C10H12N5O7P + Diphosphate  (cytosol)

16. R00103
   2 Acetyl-CoA => Acetoacetyl-CoA + Coenzyme A  (cytosol)

17. R00713
   Coenzyme A + H+ + Hydroxymethylglutaryl CoA C27H39N7O20P3S <=> Acetoacetyl-CoA + Acetyl-CoA + H2O  (cytosol)

18. R00113
   Acetyl-CoA + ATP C10H12N5O13P3 + Bicarbonate <=> ADP C10H12N5O10P2 + H+ + Malonyl CoA C24H33N7O19P3S + Phosphate  (cytosol)

19. R00504
   Acetyl-CoA + 8 H+ + 3 Malonyl CoA C24H33N7O19P3S + 6 Nicotinamide adenine dinucleotide phosphate - reduced => 3 CO2 + 4 Coenzyme A + 2 H2O + 6 Nicotinamide adenine dinucleotide phosphate + c080  (cytosol)

20. R00505
   c080 + 3 H+ + Malonyl CoA C24H33N7O19P3S + 2 Nicotinamide adenine dinucleotide phosphate - reduced => CO2 + Coenzyme A + H2O + 2 Nicotinamide adenine dinucleotide phosphate + c100  (cytosol)

21. R00506
   c100 + 3 H+ + Malonyl CoA C24H33N7O19P3S + 2 Nicotinamide adenine dinucleotide phosphate - reduced => CO2 + Coenzyme A + H2O + 2 Nicotinamide adenine dinucleotide phosphate + c120  (cytosol)

22. R00467
   c120ACP + H2O <=> ACP + H+ + c120  (cytosol)

23. R00132
   ACP + Acetyl-CoA <=> Acetyl-ACP + Coenzyme A  (cytosol)

24. R00468
   c140ACP + H2O <=> ACP + H+ + c140  (cytosol)

25. R00469
   c141ACP + H2O <=> ACP + H+ + c141  (cytosol)

26. R00470
   c160ACP + H2O <=> ACP + H+ + c160  (cytosol)

27. R00471
   c161ACP + H2O <=> ACP + H+ + c161  (cytosol)

28. R00472
   c180ACP + H2O <=> ACP + H+ + c180  (cytosol)

29. R00473
   c181ACP + H2O <=> ACP + H+ + c181  (cytosol)

30. R00474
   c182ACP + H2O <=> ACP + H+ + c182  (cytosol)

31. R00809
   ACP + Malonyl CoA C24H33N7O19P3S <=> Coenzyme A + Malonyl-[acyl-carrier protein]  (cytosol)

32. R01283
   0.188 Nicotinamide adenine dinucleotide [cytosol] + 0.168 Nicotinamide adenine dinucleotide phosphate [cytosol] + 0.163 Coenzyme A [cytosol] + 0.012 ACP [cytosol] + 0.146 Ubiquinone 6 C39H58O4 [mitochondrion] + 0.281 5,6,7,8-Tetrahydrofolate [cytosol] + 0.274 FMN C17H19N4O9P [cytosol] + 0.159 Flavin adenine dinucleotide oxidized [cytosol] => COF [cell]

33. R00494
   c182 + ATP C10H12N5O13P3 + Coenzyme A <=> c182coa + AMP C10H12N5O7P + Diphosphate  (cytosol)

34. R01289
   ag3p + 0.313 c160coa + 0.09 c161coa + 0.039 c180coa + 0.559 c181coa + 0.458 c182coa => Coenzyme A + pa  (cytosol)

35. R01238
   H2O + pa => dgr + Phosphate  (cytosol)

36. R01237
   dgr + CDPcholine C14H25N4O11P2 => CMP C9H12N3O8P + H+ + pc  (cytosol)

37. R00326
   CMP C9H12N3O8P + H2O => Cytosine + Alpha-D-Ribose 5-phosphate  (cytosol)

38. R00346
   Cytosine + H+ + H2O => Ammonium + Uracil  (cytosol)

39. R00427
   Deoxyuridine + Phosphate <=> a_2dr1p + Uracil  (cytosol)

40. R01040
   dad2 + Phosphate <=> a_2dr1p + Adenine  (cytosol)

41. R01043
   Deoxyguanosine + Phosphate <=> a_2dr1p + Guanine  (cytosol)

42. R01045
   Deoxyinosine + Phosphate <=> a_2dr1p + Hypoxanthine  (cytosol)

43. R01167
   Phosphate + Thymidine C10H14N2O5 <=> a_2dr1p + Thymine C5H6N2O2  (cytosol)

44. R00728
   Hypoxanthine + 5-Phospho-alpha-D-ribose 1-diphosphate => IMP C10H11N4O8P + Diphosphate  (cytosol)

45. R00004
   H2O + IMP C10H11N4O8P + Nicotinamide adenine dinucleotide => H+ + Nicotinamide adenine dinucleotide - reduced + Xanthosine 5'-phosphate  (cytosol)

46. R00647
   ATP C10H12N5O13P3 + glnL + H2O + Xanthosine 5'-phosphate => AMP C10H12N5O7P + gluL + GMP C10H12N5O8P + 2 H+ + Diphosphate  (cytosol)

47. R00099
   a_2oxoadp + gluL <=> L 2 Aminoadipate C6H10NO4 + 2-Oxoglutarate  (cytosol)

48. R00097
   L 2 Aminoadipate C6H10NO4 + ATP C10H12N5O13P3 + H+ + Nicotinamide adenine dinucleotide phosphate - reduced => L 2 Aminoadipate 6 semialdehyde C6H11NO3 + AMP C10H12N5O7P + Nicotinamide adenine dinucleotide phosphate + Diphosphate  (cytosol)

49. R01087
   L 2 Aminoadipate 6 semialdehyde C6H11NO3 + gluL + H+ + Nicotinamide adenine dinucleotide phosphate - reduced <=> H2O + Nicotinamide adenine dinucleotide phosphate + saccrpL  (cytosol)

50. R01088
   H2O + Nicotinamide adenine dinucleotide + saccrpL <=> 2-Oxoglutarate + H+ + lysL + Nicotinamide adenine dinucleotide - reduced  (cytosol)

51. R00100
   a_4abut + 2-Oxoglutarate => gluL + Succinic semialdehyde  (cytosol)

52. R00185
   2-Oxoglutarate + alaL <=> gluL + Pyruvate  (cytosol)

53. R00268
   2-Oxoglutarate + aspL <=> gluL + Oxaloacetate  (cytosol)

54. R00389
   ATP C10H12N5O13P3 + Dihydropteroate + gluL => ADP C10H12N5O10P2 + 7,8-Dihydrofolate + H+ + Phosphate  (cytosol)

55. R00003
   7,8-Dihydrofolate + H+ + Nicotinamide adenine dinucleotide phosphate - reduced => Nicotinamide adenine dinucleotide phosphate + 5,6,7,8-Tetrahydrofolate  (cytosol)

56. R00175
   a_10fthf + 5-Amino-1-(5-Phospho-D-ribosyl)imidazole-4-carboxamide <=> 5-Formamido-1-(5-phospho-D-ribosyl)imidazole-4-carboxamide + 5,6,7,8-Tetrahydrofolate  (cytosol)

57. R00754
   H2O + IMP C10H11N4O8P <=> 5-Formamido-1-(5-phospho-D-ribosyl)imidazole-4-carboxamide  (cytosol)

58. R00556
   ATP C10H12N5O13P3 + Formate + 5,6,7,8-Tetrahydrofolate => a_10fthf + ADP C10H12N5O10P2 + Phosphate  (cytosol)

59. R00585
   a_10fthf + N1-(5-Phospho-D-ribosyl)glycinamide => N2-Formyl-N1-(5-phospho-D-ribosyl)glycinamide + H+ + 5,6,7,8-Tetrahydrofolate  (cytosol)

60. R01014
   ATP C10H12N5O13P3 + N2-Formyl-N1-(5-phospho-D-ribosyl)glycinamide + glnL + H2O => ADP C10H12N5O10P2 + 2-(Formamido)-N1-(5-phospho-D-ribosyl)acetamidine + gluL + H+ + Phosphate  (cytosol)

61. R00030
   ATP C10H12N5O13P3 + 2-(Formamido)-N1-(5-phospho-D-ribosyl)acetamidine => ADP C10H12N5O10P2 + 5-amino-1-(5-phospho-D-ribosyl)imidazole + 2 H+ + Phosphate  (cytosol)

62. R00172
   5-amino-1-(5-phospho-D-ribosyl)imidazole + 2 H+ => a_4ahmmp + Glycolaldehyde + Phosphate  (cytosol)

63. R00716
   a_4ahmmp + ATP C10H12N5O13P3 => a_4ampm + ADP C10H12N5O10P2 + H+  (cytosol)

64. R00989
   a_4ampm + ATP C10H12N5O13P3 => a_2mahmp + ADP C10H12N5O10P2  (cytosol)

65. R01172
   a_2mahmp + a_4mpetz + H+ => Diphosphate + Thiamin monophosphate  (cytosol)

66. R01149
   H2O + Thiamin monophosphate => Phosphate + Thiamin  (cytosol)

67. R01166
   ATP C10H12N5O13P3 + Thiamin => AMP C10H12N5O7P + H+ + Thiamine diphosphate  (cytosol)

68. R01168
   ATP C10H12N5O13P3 + Thiamine diphosphate => ADP C10H12N5O10P2 + Thiamin triphosphate C12H16N4O10P3S  (cytosol)

69. R01171
   ATP C10H12N5O13P3 + Thiamin monophosphate <=> ADP C10H12N5O10P2 + Thiamine diphosphate  (cytosol)

70. R01170
   H2O + Thiamin => a_4ahmmp + a_4mhetz + H+  (cytosol)

71. R00698
   a_4mhetz + ATP C10H12N5O13P3 => a_4mpetz + ADP C10H12N5O10P2 + H+  (cytosol)

72. R00176
   5-amino-1-(5-phospho-D-ribosyl)imidazole + CO2 <=> a_5aizc + H+  (cytosol)

73. R01012
   a_5aizc + aspL + ATP C10H12N5O13P3 <=> a_25aics + ADP C10H12N5O10P2 + H+ + Phosphate  (cytosol)

74. R00166
   a_25aics <=> 5-Amino-1-(5-Phospho-D-ribosyl)imidazole-4-carboxamide + Fumarate  (cytosol)

75. R00165
   N6-(1,2-Dicarboxyethyl)-AMP <=> AMP C10H12N5O7P + Fumarate  (cytosol)

76. R00240
   N(omega)-(L-Arginino)succinate <=> argL + Fumarate  (cytosol)

77. R00239
   argL + H2O => Ornithine + Urea CH4N2O  (cytosol)

78. R00920
   Carbamoyl phosphate + Ornithine => citrL + H+ + Phosphate  (cytosol)

79. R00241
   aspL + ATP C10H12N5O13P3 + citrL <=> AMP C10H12N5O7P + N(omega)-(L-Arginino)succinate + H+ + Diphosphate  (cytosol)

80. R00932
   H+ + Ornithine => CO2 + Putrescine  (cytosol)

81. R01117
   S-Adenosylmethioninamine + Putrescine => a_5mta + H+ + Spermidine  (cytosol)

82. R00842
   a_5mta + Phosphate => a_5mdr1p + Adenine  (cytosol)

83. R00849
   a_5mdr1p <=> a_5mdru1p  (cytosol)

84. R00814
   a_5mdru1p => 2,3-diketo-5-methylthio-1-phosphopentane + H2O  (cytosol)

85. R00402
   2,3-diketo-5-methylthio-1-phosphopentane + 3 H2O => a_2kmb + Formate + 6 H+ + Phosphate  (cytosol)

86. R01208
   a_2kmb + gluL => 2-Oxoglutarate + metL  (cytosol)

87. R00440
   2-Oxoglutarate + L erythro 4 Hydroxyglutamate C5H8NO5 => a_4H2Oglt + gluL  (cytosol)

88. R00610
   ATP C10H12N5O13P3 + gluL + Ammonium => ADP C10H12N5O10P2 + glnL + H+ + Phosphate  (cytosol)

89. R00150
   Chorismate + glnL => a_4adcho + gluL  (cytosol)

90. R00149
   a_4adcho => a_4abz + H+ + Pyruvate  (cytosol)

91. R00948
   ATP C10H12N5O13P3 + Bicarbonate + Pyruvate => ADP C10H12N5O10P2 + H+ + Oxaloacetate + Phosphate  (cytosol)

92. R00811
   malL + Nicotinamide adenine dinucleotide <=> H+ + Nicotinamide adenine dinucleotide - reduced + Oxaloacetate  (cytosol)

93. R01000
   ATP C10H12N5O13P3 + Oxaloacetate => ADP C10H12N5O10P2 + CO2 + Phosphoenolpyruvate  (cytosol)

94. R00376
   D-Erythrose 4-phosphate + H2O + Phosphoenolpyruvate => a_2dda7p + Phosphate  (cytosol)

95. R00397
   a_2dda7p => a_3dhq + Phosphate  (cytosol)

96. R00398
   a_3dhq => a_3dhsk + H2O  (cytosol)

97. R01104
   a_3dhsk + H+ + Nicotinamide adenine dinucleotide phosphate - reduced => Nicotinamide adenine dinucleotide phosphate + Shikimate  (cytosol)

98. R01105
   ATP C10H12N5O13P3 + Shikimate => ADP C10H12N5O10P2 + H+ + Shikimate 5-phosphate  (cytosol)

99. R01022
   Phosphoenolpyruvate + Shikimate 5-phosphate => a_3psme + Phosphate  (cytosol)

100. R00317
   a_3psme => Chorismate + Phosphate  (cytosol)

101. R00230
   Chorismate + glnL => Anthranilate + gluL + H+ + Pyruvate  (cytosol)

102. R00229
   Anthranilate + 5-Phospho-alpha-D-ribose 1-diphosphate => Diphosphate + N-(5-Phospho-D-ribosyl)anthranilate  (cytosol)

103. R01010
   N-(5-Phospho-D-ribosyl)anthranilate => a_2cpr5p  (cytosol)

104. R00745
   a_2cpr5p + H+ => a_3ig3p + CO2 + H2O  (cytosol)

105. R01184
   a_3ig3p + serL => Glyceraldehyde 3-phosphate + H2O + trpL  (cytosol)

106. R00526
   D-Fructose 1,6-bisphosphate <=> Dihydroxyacetone phosphate + Glyceraldehyde 3-phosphate  (cytosol)

107. R00527
   D-Fructose 1-phosphate <=> Dihydroxyacetone phosphate + D-Glyceraldehyde  (cytosol)

108. R00528
   Sedoheptulose 1,7-bisphosphate <=> Dihydroxyacetone phosphate + D-Erythrose 4-phosphate  (cytosol)

109. R00567
   Dihydroxyacetone phosphate + H+ + Nicotinamide adenine dinucleotide - reduced => Glycerol 3-phosphate + Nicotinamide adenine dinucleotide  (cytosol)

110. R01290
   Glycerol 3-phosphate + 0.313 c160coa + 0.09 c161coa + 0.039 c180coa + 0.559 c181coa + 0.458 c182coa => ag3p + Coenzyme A  (cytosol)

111. R00829
   Dihydroxyacetone phosphate => Methylglyoxal + Phosphate  (cytosol)

112. R00775
   H+ + Methylglyoxal + Nicotinamide adenine dinucleotide phosphate - reduced => laldL + Nicotinamide adenine dinucleotide phosphate  (cytosol)

113. R00777
   H2O + laldL + Nicotinamide adenine dinucleotide => 2 H+ + lacL + Nicotinamide adenine dinucleotide - reduced  (cytosol)

114. R01303
   rhulp <=> Dihydroxyacetone phosphate + laldL  (cytosol)

115. R01063
   Dihydroxyacetone phosphate + Iminoaspartate => 2 H2O + Phosphate + Quinolinate  (cytosol)

116. R00021
   2 H+ + 5-Phospho-alpha-D-ribose 1-diphosphate + Quinolinate => CO2 + Nicotinate D-ribonucleotide + Diphosphate  (cytosol)

117. R00895
   ATP C10H12N5O13P3 + H+ + Nicotinate D-ribonucleotide => Deamino-NAD+ + Diphosphate  (cytosol)

118. R00861
   ATP C10H12N5O13P3 + Deamino-NAD+ + Ammonium => AMP C10H12N5O7P + H+ + Nicotinamide adenine dinucleotide + Diphosphate  (cytosol)

119. R01173
   Dihydroxyacetone phosphate <=> Glyceraldehyde 3-phosphate  (cytosol)

120. R00584
   Glyceraldehyde 3-phosphate + Nicotinamide adenine dinucleotide + Phosphate <=> a_13dpg + H+ + Nicotinamide adenine dinucleotide - reduced  (cytosol)

121. R00416
   a_13dpg <=> a_23dpg + H+  (cytosol)

122. R00964
   a_3pg + ATP C10H12N5O13P3 <=> a_13dpg + ADP C10H12N5O10P2  (cytosol)

123. R01137
   Glyceraldehyde 3-phosphate + Sedoheptulose 7-phosphate <=> D-Erythrose 4-phosphate + D-Fructose 6-phosphate  (cytosol)

124. R01164
   D-Erythrose 4-phosphate + xu5p <=> D-Fructose 6-phosphate + Glyceraldehyde 3-phosphate  (cytosol)

125. R00803
   D-Mannose 6-phosphate <=> D-Fructose 6-phosphate  (cytosol)

126. R00957
   ATP C10H12N5O13P3 + D-Fructose 6-phosphate => ADP C10H12N5O10P2 + D-Fructose 1,6-bisphosphate + H+  (cytosol)

127. R00529
   D-Fructose 1,6-bisphosphate + H2O => D-Fructose 6-phosphate + Phosphate  (cytosol)

128. R00960
   ATP C10H12N5O13P3 + D-Fructose 6-phosphate => ADP C10H12N5O10P2 + D Fructose 2 6 bisphosphate C6H10O12P2 + H+  (cytosol)

129. R00530
   D Fructose 2 6 bisphosphate C6H10O12P2 + H2O => D-Fructose 6-phosphate + Phosphate  (cytosol)

130. R00963
   D-Glucose 6-phosphate <=> D-Fructose 6-phosphate  (cytosol)

131. R01163
   Alpha-D-Ribose 5-phosphate + xu5p <=> Glyceraldehyde 3-phosphate + Sedoheptulose 7-phosphate  (cytosol)

132. R00959
   ATP C10H12N5O13P3 + Sedoheptulose 7-phosphate => ADP C10H12N5O10P2 + H+ + Sedoheptulose 1,7-bisphosphate  (cytosol)

133. R01291
   Dihydroxyacetone phosphate + 0.313 c160coa + 0.09 c161coa + 0.039 c180coa + 0.559 c181coa + 0.458 c182coa => agly3p + Coenzyme A  (cytosol)

134. R01281
   agly3p + H+ + Nicotinamide adenine dinucleotide phosphate - reduced => ag3p + Nicotinamide adenine dinucleotide phosphate  (cytosol)

135. R00189
   D-Glyceraldehyde + H+ + Nicotinamide adenine dinucleotide phosphate - reduced => Glycerol + Nicotinamide adenine dinucleotide phosphate  (cytosol)

136. R00637
   Glycerol + Nicotinamide adenine dinucleotide phosphate => Dihydroxyacetone + H+ + Nicotinamide adenine dinucleotide phosphate - reduced  (cytosol)

137. R00387
   ATP C10H12N5O13P3 + Dihydroxyacetone => ADP C10H12N5O10P2 + Dihydroxyacetone phosphate + H+  (cytosol)

138. R00641
   ATP C10H12N5O13P3 + Glycerol => ADP C10H12N5O10P2 + Glycerol 3-phosphate + H+  (cytosol)

139. R01183
   O2 + trpL => L Formylkynurenine C11H12N2O4  (cytosol)

140. R01187
   2-Oxoglutarate + trpL <=> gluL + Indolepyruvate C11H8NO3  (cytosol)

141. R00617
   ATP C10H12N5O13P3 + gluL => ADP C10H12N5O10P2 + L-Glutamate 5-phosphate  (cytosol)

142. R00573
   L-Glutamate 5-phosphate + H+ + Nicotinamide adenine dinucleotide phosphate - reduced => L-Glutamate 5-semialdehyde + Nicotinamide adenine dinucleotide phosphate + Phosphate  (cytosol)

143. R00571
   L-Glutamate 5-semialdehyde <=> a_1pyr5c + H+ + H2O  (cytosol)

144. R00941
   a_1pyr5c + 2 H+ + Nicotinamide adenine dinucleotide phosphate - reduced => Nicotinamide adenine dinucleotide phosphate + proL  (cytosol)

145. R01019
   ATP C10H12N5O13P3 + proL + TRNA(Pro) => AMP C10H12N5O7P + Diphosphate + L-Prolyl-tRNA(Pro)  (cytosol)

146. R01287
   0.931 alaL [cytosol] + 0.578 argL [cytosol] + 0.441 asnL [cytosol] + 0.437 aspL [cytosol] + 0.013 cysL [cytosol] + 0.58 glnL [cytosol] + 0.575 gluL [cytosol] + 0.713 Glycine [cytosol] + 0.193 hisL [cytosol] + 0.342 ileL [cytosol] + 0.664 leuL [cytosol] + 0.62 lysL [cytosol] + 0.121 metL [cytosol] + 0.277 pheL [cytosol] + 0.503 proL [cytosol] + 0.68 serL [cytosol] + 0.652 thrL [cytosol] + 0.118 trpL [cytosol] + 0.2 tyrL [cytosol] + 0.463 valL [cytosol] + 40 ATP C10H12N5O13P3 [cytosol] => 40 ADP C10H12N5O10P2 [cytosol] + 40 Phosphate [cytosol] + Protein [cell]

147. R01288
   0.41 Protein + 0.066 RNA + 0.13 DNA + 0.22 PHOSPHOLIPID + 0.314 CARBOHYDRATE => Biomass  (cell)

148. R00574
   L-Glutamate 5-phosphate + H+ + Nicotinamide adenine dinucleotide - reduced => L-Glutamate 5-semialdehyde + Nicotinamide adenine dinucleotide + Phosphate  (cytosol)

149. R00618
   ATP C10H12N5O13P3 + cysL + gluL => ADP C10H12N5O10P2 + Gamma-L-Glutamyl-L-cysteine + H+ + Phosphate  (cytosol)

150. R00661
   ATP C10H12N5O13P3 + Gamma-L-Glutamyl-L-cysteine + Glycine => ADP C10H12N5O10P2 + Reduced glutathione + H+ + Phosphate  (cytosol)

151. R00496
   Formaldehyde + Reduced glutathione + Nicotinamide adenine dinucleotide <=> S-Formylglutathione + H+ + Nicotinamide adenine dinucleotide - reduced  (cytosol)

152. R01101
   S-Formylglutathione + H2O <=> Formate + Reduced glutathione + H+  (cytosol)

153. R00532
   Formate + Nicotinamide adenine dinucleotide => CO2 + Nicotinamide adenine dinucleotide - reduced  (cytosol)

154. R00657
   2 Reduced glutathione + H2O2 <=> Oxidized glutathione + 2 H2O  (cytosol)

155. R00654
   Oxidized glutathione + H+ + Nicotinamide adenine dinucleotide phosphate - reduced => 2 Reduced glutathione + Nicotinamide adenine dinucleotide phosphate  (cytosol)

156. R00662
   alaL + Reduced glutathione => Cys Gly C5H10N2O3S + 5 L Glutamyl L alanine C8H13N2O5  (cytosol)

157. R00619
   gluL + H+ => a_4abut + CO2  (cytosol)

158. R00620
   gluL + H2O + Nicotinamide adenine dinucleotide => 2-Oxoglutarate + H+ + Nicotinamide adenine dinucleotide - reduced + Ammonium  (cytosol)

159. R00621
   2-Oxoglutarate + H+ + Nicotinamide adenine dinucleotide phosphate - reduced + Ammonium => gluL + H2O + Nicotinamide adenine dinucleotide phosphate  (cytosol)

160. R00631
   ATP C10H12N5O13P3 + gluL + TRNA (Glu) => AMP C10H12N5O7P + L-Glutamyl-tRNA(Glu) + Diphosphate  (cytosol)

161. R00726
   gluL + 3-(Imidazol-4-yl)-2-oxopropyl phosphate => 2-Oxoglutarate + L-Histidinol phosphate  (cytosol)

162. R00625
   2-Oxoglutarate + glnL + H+ + Nicotinamide adenine dinucleotide - reduced => 2 gluL + Nicotinamide adenine dinucleotide  (cytosol)

163. R00749
   2-Oxoglutarate + ileL <=> a_3mop + gluL  (cytosol)

164. R00074
   a_3mop + H+ => a_2mbald + CO2  (cytosol)

165. R00782
   2-Oxoglutarate + leuL <=> a_4mop + gluL  (cytosol)

166. R00091
   a_4mop + H+ => a_3mbald + CO2  (cytosol)

167. R00928
   gluL + 2-Oxo-3-hydroxy-4-phosphobutanoate <=> 2-Oxoglutarate + O-Phospho-4-hydroxy-L-threonine  (cytosol)

168. R00935
   2-Oxoglutarate + Ornithine => gluL + L-Glutamate 5-semialdehyde  (cytosol)

169. R00973
   2-Oxoglutarate + pheL <=> gluL + Phenylpyruvate  (cytosol)

170. R01023
   a_3php + gluL => 2-Oxoglutarate + pserL  (cytosol)

171. R01138
   2-Oxoglutarate + O2 + Taurine C2H7NO3S => Aminoacetaldehyde + CO2 + H+ + Sulfite + Succinate  (cytosol)

172. R01135
   3 H2O + Hydrogen sulfide + 3 Nicotinamide adenine dinucleotide phosphate <=> 5 H+ + 3 Nicotinamide adenine dinucleotide phosphate - reduced + Sulfite  (cytosol)

173. R00014
   H2O + O-Succinyl-L-homoserine <=> a_2obut + H+ + Ammonium + Succinate  (cytosol)

174. R00040
   a_2hb + Nicotinamide adenine dinucleotide <=> a_2obut + H+ + Nicotinamide adenine dinucleotide - reduced  (cytosol)

175. R01224
   2-Oxoglutarate + valL <=> a_3mob + gluL  (cytosol)

176. R00072
   a_3mob + H+ => a_2mppal + CO2  (cytosol)

177. R00767
   a_3mob + Acetyl-CoA + H2O => a_3c3hmp + Coenzyme A + H+  (cytosol)

178. R00766
   a_2ippm + H2O <=> a_3c3hmp  (cytosol)

179. R00841
   a_3mob + H2O + 5,10-Methylenetetrahydrofolate => a_2dhp + 5,6,7,8-Tetrahydrofolate  (cytosol)

180. R00418
   a_2dhp + H+ + Nicotinamide adenine dinucleotide phosphate - reduced => Nicotinamide adenine dinucleotide phosphate + pantR  (cytosol)

181. R00945
   alaB + ATP C10H12N5O13P3 + pantR => AMP C10H12N5O7P + H+ + pntoR + Diphosphate  (cytosol)

182. R00991
   ATP C10H12N5O13P3 + pntoR => a_4ppan + ADP C10H12N5O10P2 + H+  (cytosol)

183. R01002
   a_4ppan + CTP C9H12N3O14P3 + cysL => a_4ppcys + CMP C9H12N3O8P + H+ + Diphosphate  (cytosol)

184. R00999
   a_4ppcys + H+ => CO2 + Pantetheine 4'-phosphate  (cytosol)

185. R01034
   ATP C10H12N5O13P3 + H+ + Pantetheine 4'-phosphate => Dephospho-CoA + Diphosphate  (cytosol)

186. R00414
   ATP C10H12N5O13P3 + Dephospho-CoA => ADP C10H12N5O10P2 + Coenzyme A + H+  (cytosol)

187. R00364
   ATP C10H12N5O13P3 + CMP C9H12N3O8P <=> ADP C10H12N5O10P2 + CDP C9H12N3O11P2  (cytosol)

188. R00874
   ATP C10H12N5O13P3 + CDP C9H12N3O11P2 <=> ADP C10H12N5O10P2 + CTP C9H12N3O14P3  (cytosol)

189. R00312
   Choline phosphate C5H13NO4P + CTP C9H12N3O14P3 + H+ => CDPcholine C14H25N4O11P2 + Diphosphate  (cytosol)

190. R00410
   CTP C9H12N3O14P3 + Dolichol C15H28O => CDP C9H12N3O11P2 + Dolichol phosphate C15H27O4P + H+  (cytosol)

191. R01076
   CDP C9H12N3O11P2 + TRDrd => DCDP C9H12N3O10P2 + H2O + TRDox  (cytosol)

192. R00031
   H+ + Nicotinamide adenine dinucleotide phosphate - reduced + TRDox => Nicotinamide adenine dinucleotide phosphate + TRDrd  (cytosol)

193. R00002
   3'-Phosphoadenylyl sulfate + TRDrd => 2 H+ + Adenosine 3',5'-bisphosphate + Sulfite + TRDox  (cytosol)

194. R00287
   H2O + Adenosine 3',5'-bisphosphate => AMP C10H12N5O7P + Phosphate  (cytosol)

195. R01072
   ADP C10H12N5O10P2 + TRDrd => DADP C10H12N5O9P2 + H2O + TRDox  (cytosol)

196. R00366
   ATP C10H12N5O13P3 + DAMP C10H12N5O6P <=> ADP C10H12N5O10P2 + DADP C10H12N5O9P2  (cytosol)

197. R00602
   DATP C10H12N5O12P3 + GMP C10H12N5O8P <=> DADP C10H12N5O9P2 + GDP C10H12N5O11P2  (cytosol)

198. R00879
   ATP C10H12N5O13P3 + DADP C10H12N5O9P2 <=> ADP C10H12N5O10P2 + DATP C10H12N5O12P3  (cytosol)

199. R01074
   GDP C10H12N5O11P2 + TRDrd => DGDP C10H12N5O10P2 + H2O + TRDox  (cytosol)

200. R00383
   ATP C10H12N5O13P3 + DGMP C10H12N5O7P <=> ADP C10H12N5O10P2 + DGDP C10H12N5O10P2  (cytosol)

201. R00870
   DGDP C10H12N5O10P2 + H2O => DGMP C10H12N5O7P + H+ + Phosphate  (cytosol)

202. R00907
   DGMP C10H12N5O7P + H2O => Deoxyguanosine + Phosphate  (cytosol)

203. R00876
   ATP C10H12N5O13P3 + DGDP C10H12N5O10P2 <=> ADP C10H12N5O10P2 + DGTP C10H12N5O13P3  (cytosol)

204. R00910
   DGTP C10H12N5O13P3 + H2O => DGDP C10H12N5O10P2 + H+ + Phosphate  (cytosol)

205. R01078
   TRDrd + UDP C9H11N2O12P2 => DUDP C9H11N2O11P2 + H2O + TRDox  (cytosol)

206. R00877
   ATP C10H12N5O13P3 + DUDP C9H11N2O11P2 <=> ADP C10H12N5O10P2 + DUTP C9H11N2O14P3  (cytosol)

207. R00429
   DUTP C9H11N2O14P3 + H2O => DUMP C9H11N2O8P + H+ + Diphosphate  (cytosol)

208. R00372
   DCMP C9H12N3O7P + H+ + H2O <=> DUMP C9H11N2O8P + Ammonium  (cytosol)

209. R00898
   DUMP C9H11N2O8P + H2O => Deoxyuridine + Phosphate  (cytosol)

210. R00426
   ATP C10H12N5O13P3 + Deoxyuridine => ADP C10H12N5O10P2 + DUMP C9H11N2O8P + H+  (cytosol)

211. R01169
   DUMP C9H11N2O8P + 5,10-Methylenetetrahydrofolate => 7,8-Dihydrofolate + DTMP C10H13N2O8P  (cytosol)

212. R00423
   ATP C10H12N5O13P3 + DTMP C10H13N2O8P <=> ADP C10H12N5O10P2 + DTDP C10H13N2O11P2  (cytosol)

213. R00875
   ATP C10H12N5O13P3 + DTDP C10H13N2O11P2 <=> ADP C10H12N5O10P2 + DTTP C10H13N2O14P3  (cytosol)

214. R00904
   DTMP C10H13N2O8P + H2O => Phosphate + Thymidine C10H14N2O5  (cytosol)

215. R01165
   ATP C10H12N5O13P3 + Thymidine C10H14N2O5 => ADP C10H12N5O10P2 + DTMP C10H13N2O8P + H+  (cytosol)

216. R01216
   ATP C10H12N5O13P3 + DUMP C9H11N2O8P <=> ADP C10H12N5O10P2 + DUDP C9H11N2O11P2  (cytosol)

217. R01081
   ATP C10H12N5O13P3 + TRDrd => DATP C10H12N5O12P3 + H2O + TRDox  (cytosol)

218. R01082
   GTP C10H12N5O14P3 + TRDrd => DGTP C10H12N5O13P3 + H2O + TRDox  (cytosol)

219. R01083
   CTP C9H12N3O14P3 + TRDrd => DCTP C9H12N3O13P3 + H2O + TRDox  (cytosol)

220. R00373
   DCTP C9H12N3O13P3 + H+ + H2O => DUTP C9H11N2O14P3 + Ammonium  (cytosol)

221. R00878
   ATP C10H12N5O13P3 + DCDP C9H12N3O10P2 <=> ADP C10H12N5O10P2 + DCTP C9H12N3O13P3  (cytosol)

222. R01084
   TRDrd + UTP C9H11N2O15P3 => DUTP C9H11N2O14P3 + H2O + TRDox  (cytosol)

223. R01143
   H2O2 + TRDrd => 2 H2O + TRDox  (cytosol)

224. R00365
   ATP C10H12N5O13P3 + DCMP C9H12N3O7P <=> ADP C10H12N5O10P2 + DCDP C9H12N3O10P2  (cytosol)

225. R00826
   CTP C9H12N3O14P3 + (R)-mevalonate => a_5pmev + CDP C9H12N3O11P2 + H+  (cytosol)

226. R00984
   a_5pmev + ATP C10H12N5O13P3 => a_5dpmev + ADP C10H12N5O10P2  (cytosol)

227. R00417
   a_5dpmev + ATP C10H12N5O13P3 => ADP C10H12N5O10P2 + CO2 + Isopentenyl diphosphate + Phosphate  (cytosol)

228. R00408
   Dimethylallyl diphosphate + Isopentenyl diphosphate => Geranyl diphosphate + Diphosphate  (cytosol)

229. R00650
   Geranyl diphosphate + Isopentenyl diphosphate => Farnesyl diphosphate + Diphosphate  (cytosol)

230. R00550
   Farnesyl diphosphate + Isopentenyl diphosphate => Geranylgeranyl diphosphate C20H33O7P2 + Diphosphate  (cytosol)

231. R00598
   Geranylgeranyl diphosphate C20H33O7P2 + Isopentenyl diphosphate => All trans Pentaprenyl diphosphate C25H41O7P2 + Diphosphate  (cytosol)

232. R01123
   2 Farnesyl diphosphate + H+ + Nicotinamide adenine dinucleotide phosphate - reduced => Nicotinamide adenine dinucleotide phosphate + 2 Diphosphate + Squalene C30H50  (cytosol)

233. R00762
   Isopentenyl diphosphate <=> Dimethylallyl diphosphate  (cytosol)

234. R00956
   CTP C9H12N3O14P3 + Ethanolamine phosphate C2H7NO4P + H+ => CDPethanolamine C11H19N4O11P2 + Diphosphate  (cytosol)

235. R01243
   dgr + CDPethanolamine C11H19N4O11P2 <=> CMP C9H12N3O8P + H+ + pe  (cytosol)

236. R00903
   CMP C9H12N3O8P + H2O => Cytidine + Phosphate  (cytosol)

237. R00361
   Cytidine + H+ + H2O => Ammonium + Uridine  (cytosol)

238. R01054
   Phosphate + Uridine <=> Alpha-D-Ribose 1-phosphate + Uracil  (cytosol)

239. R00990
   Phosphate + N Ribosylnicotinamide C11H15N2O5 <=> H+ + Nicotinamide + Alpha-D-Ribose 1-phosphate  (cytosol)

240. R00893
   H2O + Nicotinamide <=> Nicotinate + Ammonium  (cytosol)

241. R00864
   H+ + Nicotinate + 5-Phospho-alpha-D-ribose 1-diphosphate => Nicotinate D-ribonucleotide + Diphosphate  (cytosol)

242. R00897
   S-Adenosyl-L-methionine + Nicotinamide => a_1mncam + S-Adenosyl-L-homocysteine  (cytosol)

243. R00170
   S-Adenosyl-L-homocysteine + H2O => Adenosine + hcysL  (cytosol)

244. R00161
   Adenosine + ATP C10H12N5O13P3 => ADP C10H12N5O10P2 + AMP C10H12N5O7P + H+  (cytosol)

245. R01038
   Adenosine + Phosphate <=> Adenine + Alpha-D-Ribose 1-phosphate  (cytosol)

246. R00163
   Adenine + 5-Phospho-alpha-D-ribose 1-diphosphate => AMP C10H12N5O7P + Diphosphate  (cytosol)

247. R01001
   Alpha-D-Ribose 1-phosphate <=> Alpha-D-Ribose 5-phosphate  (cytosol)

248. R01020
   ATP C10H12N5O13P3 + Alpha-D-Ribose 5-phosphate <=> AMP C10H12N5O7P + H+ + 5-Phospho-alpha-D-ribose 1-diphosphate  (cytosol)

249. R00280
   ATP C10H12N5O13P3 + 5-Phospho-alpha-D-ribose 1-diphosphate => Diphosphate + 1-(5-Phosphoribosyl)-ATP  (cytosol)

250. R01013
   H2O + 1-(5-Phosphoribosyl)-ATP => H+ + Diphosphate + 1-(5-Phosphoribosyl)-AMP  (cytosol)

251. R01011
   H2O + 1-(5-Phosphoribosyl)-AMP => 1-(5-Phosphoribosyl)-5-[(5-phosphoribosylamino)methylideneamino]imidazole-4-carboxamide  (cytosol)

252. R01015
   1-(5-Phosphoribosyl)-5-[(5-phosphoribosylamino)methylideneamino]imidazole-4-carboxamide => 5-[(5-phospho-1-deoxyribulos-1-ylamino)methylideneamino]-1-(5-phosphoribosyl)imidazole-4-carboxamide  (cytosol)

253. R00743
   glnL + 5-[(5-phospho-1-deoxyribulos-1-ylamino)methylideneamino]-1-(5-phosphoribosyl)imidazole-4-carboxamide => 5-Amino-1-(5-Phospho-D-ribosyl)imidazole-4-carboxamide + D-erythro-1-(Imidazol-4-yl)glycerol 3-phosphate + gluL + H+  (cytosol)

254. R00744
   D-erythro-1-(Imidazol-4-yl)glycerol 3-phosphate => H2O + 3-(Imidazol-4-yl)-2-oxopropyl phosphate  (cytosol)

255. R01142
   ATP C10H12N5O13P3 + gluL + 5,6,7,8-Tetrahydrofolate <=> ADP C10H12N5O10P2 + H+ + Phosphate + Tetrahydrofolyl Glu 2 C24H27N8O9  (cytosol)

256. R01197
   a_34hpp + gluL => 2-Oxoglutarate + tyrL  (cytosol)

257. R01191
   a_10fthf + tyrL => N Formyl L tyrosine C10H10NO4 + H+ + 5,6,7,8-Tetrahydrofolate  (cytosol)

258. R00882
   2 N Formyl L tyrosine C10H10NO4 + H+ + Nicotinamide adenine dinucleotide phosphate - reduced => N N bisformyl dityrosine C20H22N2O8 + Nicotinamide adenine dinucleotide phosphate  (cytosol)

259. R00599
   serL + 5,6,7,8-Tetrahydrofolate <=> Glycine + H2O + 5,10-Methylenetetrahydrofolate  (cytosol)

260. R00029
   ATP C10H12N5O13P3 + Glycine + 5-Phospho-beta-D-ribosylamine <=> ADP C10H12N5O10P2 + N1-(5-Phospho-D-ribosyl)glycinamide + H+ + Phosphate  (cytosol)

261. R00646
   ATP C10H12N5O13P3 + Glycine + TRNA(Gly) => AMP C10H12N5O7P + Glycyl-tRNA(Gly) + Diphosphate  (cytosol)

262. R01278
   O Acetyl L homoserine C6H11NO4 + cysL + Glycine + H+ + xu5p => a_4abut + a_4mpetz + Acetate + CO2 + 3 H2O + Ammonium + Pyruvate  (cytosol)

263. R01056
   H+ + Pyruvate => Acetaldehyde + CO2  (cytosol)

264. R00110
   2 Acetaldehyde => actnR  (cytosol)

265. R00288
   btdRR + Nicotinamide adenine dinucleotide <=> actnR + H+ + Nicotinamide adenine dinucleotide - reduced  (cytosol)

266. R00207
   Ethanol + Nicotinamide adenine dinucleotide <=> Acetaldehyde + H+ + Nicotinamide adenine dinucleotide - reduced  (cytosol)

267. R00214
   Acetaldehyde + H2O + Nicotinamide adenine dinucleotide phosphate => Acetate + 2 H+ + Nicotinamide adenine dinucleotide phosphate - reduced  (cytosol)

268. R01057
   Acetaldehyde + H+ + Pyruvate => actnR + CO2  (cytosol)

269. R01279
   O Acetyl L homoserine C6H11NO4 + cysL + Glycine + H+ + Alpha-D-Ribose 5-phosphate => a_4abut + a_4mpetz + Acetate + CO2 + 3 H2O + Ammonium + Pyruvate  (cytosol)

270. R00845
   5,10-Methylenetetrahydrofolate + Nicotinamide adenine dinucleotide phosphate <=> 5,10-Methenyltetrahydrofolate + Nicotinamide adenine dinucleotide phosphate - reduced  (cytosol)

271. R00843
   H2O + 5,10-Methenyltetrahydrofolate <=> a_10fthf + H+  (cytosol)

272. R00846
   5,10-Methylenetetrahydrofolate + Nicotinamide adenine dinucleotide => 5,10-Methenyltetrahydrofolate + Nicotinamide adenine dinucleotide - reduced  (cytosol)

273. R00848
   2 H+ + 5,10-Methylenetetrahydrofolate + Nicotinamide adenine dinucleotide phosphate - reduced => a_5mthf + Nicotinamide adenine dinucleotide phosphate  (cytosol)

274. R00820
   a_5mthf + hcysL => H+ + metL + 5,6,7,8-Tetrahydrofolate  (cytosol)

275. R00818
   ATP C10H12N5O13P3 + H2O + metL => S-Adenosyl-L-methionine + Phosphate + Diphosphate  (cytosol)

276. R00006
   a_8aonn + S-Adenosyl-L-methionine <=> S-Adenosyl-4-methylthio-2-oxobutanoate + 7,8-Diaminononanoate  (cytosol)

277. R00069
   a_3c2hmp + S-Adenosyl-L-methionine => a_3ipmmest + S-Adenosyl-L-homocysteine  (cytosol)

278. R00134
   Trans-Aconitate + S-Adenosyl-L-methionine => E 3 carboxyl 2 pentenedioate 5 methyl ester C7H6O6 + S-Adenosyl-L-homocysteine  (cytosol)

279. R00159
   S-Adenosyl-L-methionine + H+ => S-Adenosylmethioninamine + CO2  (cytosol)

280. R01118
   S-Adenosylmethioninamine + Spermidine => a_5mta + H+ + Spermine C10H30N4  (cytosol)

281. R00399
   Acetyl-CoA + Spermine C10H30N4 => N1 Acetylspermine C12H31N4O + Coenzyme A + H+  (cytosol)

282. R00994
   N1 Acetylspermine C12H31N4O + H2O + O2 => N1-Acetylspermidine + 3 Aminopropanal C3H8NO + H2O2  (cytosol)

283. R00993
   N1-Acetylspermidine + H2O + O2 => 3 Aminopropanal C3H8NO + N Acetylputrescine C6H15N2O + H2O2  (cytosol)

284. R00212
   3 Aminopropanal C3H8NO + H2O + Nicotinamide adenine dinucleotide => alaB + 2 H+ + Nicotinamide adenine dinucleotide - reduced  (cytosol)

285. R00233
   N Acetylputrescine C6H15N2O + H2O + O2 => H2O2 + N4 Acetylaminobutanal C6H11NO2 + Ammonium  (cytosol)

286. R00850
   H2O + N4 Acetylaminobutanal C6H11NO2 + Nicotinamide adenine dinucleotide => a_4aabutn + 2 H+ + Nicotinamide adenine dinucleotide - reduced  (cytosol)

287. R00095
   a_4aabutn + H2O => a_4abut + Acetate  (cytosol)

288. R00995
   H2O + O2 + Spermine C10H30N4 => 3 Aminopropanal C3H8NO + H2O2 + Spermidine  (cytosol)

289. R01114
   Acetyl-CoA + Spermidine => N1-Acetylspermidine + Coenzyme A + H+  (cytosol)

290. R00247
   S-Adenosyl-L-methionine + hisL => N pai Methyl L histidine C7H11N3O2 + S-Adenosyl-L-homocysteine + H+  (cytosol)

291. R00313
   S-Adenosyl-L-methionine + O2 + Zymosterol C27H44O => S-Adenosyl-L-homocysteine + Ergosta 5 7 22 24 28 tetraen 3beta ol C28H42O + H+ + 2 H2O  (cytosol)

292. R00401
   S-Adenosyl-L-methionine + 2 3 Carboxy 3 aminopropyl L histidine C10H16N4O4 => S-Adenosyl-L-homocysteine + 2 3 Carboxy 3 methylammonio propyl L histidine C11H18N4O4 + H+  (cytosol)

293. R00692
   S-Adenosyl-L-methionine + hcysL => S-Adenosyl-L-homocysteine + H+ + metL  (cytosol)

294. R00823
   ATP C10H12N5O13P3 + metL + TRNA(Met) => AMP C10H12N5O7P + L-Methionyl-tRNA (Met) + Diphosphate  (cytosol)

295. R01090
   S-Adenosyl-L-methionine + Zymosterol C27H44O => S-Adenosyl-L-homocysteine + Fecosterol C28H46O + H+  (cytosol)

296. R00303
   Fecosterol C28H46O => Episterol C28H46O  (cytosol)

297. R00302
   Episterol C28H46O + H+ + Nicotinamide adenine dinucleotide phosphate - reduced + O2 => Ergosta 5 7 24 28 trienol C28H44O + 2 H2O + Nicotinamide adenine dinucleotide phosphate  (cytosol)

298. R00293
   Ergosta 5 7 24 28 trienol C28H44O + H+ + Nicotinamide adenine dinucleotide phosphate - reduced + O2 => Ergosta 5 7 22 24 28 tetraen 3beta ol C28H42O + 2 H2O + Nicotinamide adenine dinucleotide phosphate  (cytosol)

299. R00294
   Ergosta 5 7 24 28 trienol C28H44O + H+ + Nicotinamide adenine dinucleotide - reduced + O2 => Ergosta 5 7 22 24 28 tetraen 3beta ol C28H42O + 2 H2O + Nicotinamide adenine dinucleotide  (cytosol)